Regulon: YeiL regulon
Organism: Escherichia coli K-12 MG1655
Source: RegulonDB 14.5
Regulator type: transcription factor
Targets: 1 genes (1 activated, 0 repressed, 0 both)
Site symmetry: inverted-repeat
The genes that the YeiL transcriptional activator regulates have not been identified yet, but it has been proposed that this protein might regulate genes involved in post-exponential-phase nitrogen starvation. A gene encoding a potential nucleoside hydrolase and transcribed divergently from yeiL has also been suggested to be subject to YeiL regulation . YeiL, the third member of the CRP/FNR family, has the main structural elements conserved in Crp and Fnr, such as a sensory domain, an α-helix that serves as a dimer interface, and a DNA-recognition helix also found in Fnr. However, the specific residues in the helix for DNA binding are not conserved . The regulatory activity of this protein has been suggested by analogy with FNR; this activity might be modulated by a sensory iron-sulfur cluster or by reversible disulfide-bond formation. Expression of yeiL increases during stationary phase under aerobic conditions and is positively autoregulated . Review:.
Encoded by: yeiL
Also called: YeiL
Active forms: YeiL

Regulated transcription units and genes:
- yeiL (promoter yeiLp, sigma38): yeiL, DNA-binding transcriptional activator YeiL
    activator; weak evidence (gene expression analysis). PMID 10702265
